Sphingolipid metabolism

ModelSEED model template for human. Each reaction is followed by the functional roles that bring it into a model.

L-Serine + H+ + Palmitoyl-CoA <=> CoA + CO2 + 3-Dehydrosphinganine (rxn00948; conditional)
NADP + Sphinganine <=> NADPH + H+ + 3-Dehydrosphinganine (rxn02134; conditional)
  requires: 3-dehydrosphinganine reductase (EC 1.1.1.102)
ATP + Ceramide <=> ADP + H+ + Ceramide phosphate (rxn01087; conditional)
  requires: ceramide kinase (EC 2.7.1.138)
H2O + Ceramide phosphate <=> Phosphate + Ceramide (rxn04378; conditional)
UDP-glucose + Ceramide <=> UDP + H+ + Glucocerebroside (rxn01088; conditional)
  requires: ceramide glucosyltransferase (EC 2.4.1.80)
H2O + Glucocerebroside <=> D-Glucose + Ceramide (rxn01089; conditional)
UDP-galactose + Ceramide <=> UDP + H+ + Cerebroside (rxn01090; conditional)
H2O + Cerebroside <=> Galactose + Ceramide (rxn01091; conditional)
  requires: galactosylceramidase (EC 3.2.1.46)
Ceramide + CDPethanolamine <=> CMP + H+ + Ceramide phosphoethanolamine (rxn01092; conditional)
Ceramide + CDPcholine <=> CMP + H+ + Sphingomyelin (rxn01381; conditional)
H2O + Sphingomyelin <=> H+ + Ceramide + Phosphocholine (rxn01844; conditional)
Ceramide + CMPciliatine <=> CMP + H+ + Ceramide ciliatine (rxn03369; conditional)
ATP + Sphingoid <=> ADP + H+ + Sphingosine 1-phosphate (rxn01411; conditional)
H2O + Sphingosine 1-phosphate <=> Phosphate + Sphingoid (rxn04377; conditional)
CDPcholine + Sphingoid <=> CMP + H+ + Sphingosyl-phosphocholine (rxn01414; conditional)
Sphingosyl-phosphocholine + Acyl-CoA <=> CoA + H+ + Sphingomyelin (rxn06178; conditional)
H2O + Sphingomyelin <=> H+ + Choline + Ceramide phosphate (rxn01845; conditional)
Sphinganine 1-phosphate <=> Phosphoethanolamine + Hexadecanal (rxn01783; conditional)
Phosphoethanolamine + Hexadecenal <=> Sphingosine 1-phosphate (rxn03458; conditional)
Sphingosine 1-phosphate <=> Phosphoethanolamine + 2-trans-Hexadecenal (rxn31869; gapfilling)
ATP + Sphinganine <=> ADP + H+ + Sphinganine 1-phosphate (rxn02133; conditional)
H2O + Sphinganine 1-phosphate <=> Phosphate + Sphinganine (rxn04376; conditional)
NADPH + O2 + H+ + Sphinganine <=> H2O + NADP + Phytosphingosine (rxn04381; conditional)
UDP-galactose + Glucocerebroside <=> UDP + H+ + LacCer (rxn02408; conditional)
H2O + LacCer <=> beta D-Galactose + Glucocerebroside (rxn02409; conditional)
  requires: beta-galactosidase (EC 3.2.1.23)
H2O + Glucocerebroside => Ceramide + beta-D-Glucose (rxn15217; gapfilling)
Ceramide + Lecithin <=> Sphingomyelin + 1,2-Diacyl-sn-glycerol (rxn14381; conditional)
H2O + Cerebroside <=> Ceramide + beta D-Galactose (rxn02582; gapfilling)
H2O + H+ + Ceramide => Sphingoid + Fatty acid (rxn15216; gapfilling)
Sphingoid + Acyl-CoA <=> CoA + H+ + Ceramide (rxn06012; conditional)
UDP-galactose + Cerebroside <=> UDP + H+ + Digalactosylceramide (rxn02820; conditional)
3-phosphoadenylylsulfate + Digalactosylceramide <=> Adenosine 3-5-bisphosphate + H+ + Digalactosylceramidesulfate (rxn06854; conditional)
Neu5Ac + Cerebroside <=> H2O + GM4 (rxn02821; conditional)
H2O + H+ + Dihydroceramide <=> Carboxylic acid + Sphinganine (rxn04375; conditional)
Sphinganine + Acyl-CoA <=> CoA + H+ + Dihydroceramide (rxn07108; conditional)
NADPH + O2 + H+ + Dihydroceramide <=> H2O + NADP + Ceramide II (rxn04382; conditional)
H2O + H+ + Ceramide II <=> Carboxylic acid + Phytosphingosine (rxn04383; conditional)
3-phosphoadenylylsulfate + Cerebroside <=> Adenosine 3-5-bisphosphate + H+ + Sulfatide (rxn06558; conditional)
H2O + Sulfatide <=> Sulfate + H+ + Cerebroside (rxn06798; conditional)
H2O + Cerebroside => Ceramide + alpha-D-Galactose (rxn15414; gapfilling)
H2O + LacCer <=> Galactose + Glucocerebroside (rxn11567; conditional)
  requires: beta-galactosidase (EC 3.2.1.23)
H2O + Glucocerebroside => Ceramide + alpha-D-Glucose (rxn15218; gapfilling)
H2O + Digalactosylceramide <=> Galactose + Cerebroside (rxn11587; conditional)
H2O + GM4 => Cerebroside + N-Acetyl-alpha-neuraminate (rxn15442; gapfilling)
H2O + LacCer => alpha-D-Galactose + Glucocerebroside (rxn15402; gapfilling)
H2O + GM4 => Cerebroside + N-Acetyl-beta-neuraminate (rxn15443; gapfilling)
H2O + Digalactosylceramide => beta D-Galactose + Cerebroside (rxn15444; gapfilling)
H2O + Digalactosylceramide => alpha-D-Galactose + Cerebroside (rxn15445; gapfilling)